Category: Class I fructose-bisphosphate aldolase
Organism: Homo sapiens
Source: UniProt family, family

Members (3):
1. ALDOA, ALDOB, ALDOC